Causal activity model. Organism: Saccharomyces cerevisiae S288C.

1. phosphoglucomutase activity, enabled by PGM1 [automatically integrated combinatorial: GO_REF:0000123]
   D-glucopyranose 6-phosphate => alpha-D-glucose 1-phosphate(2-) [GO_REF:0000123]
   occurs in: cytosol [GO_REF:0000123]
   part of: glycogen biosynthetic process [GO_REF:0000123]
   provides input for step 4 (UGP1 UTP:glucose-1-phosphate uridylyltransferase activity) [automatically integrated combinatorial: GO_REF:0000123]; step 3 (YHL012W UTP:glucose-1-phosphate uridylyltransferase activity) [automatically integrated combinatorial: GO_REF:0000123]
2. phosphoglucomutase activity, enabled by PGM2 [automatically integrated combinatorial: GO_REF:0000123]
   D-glucopyranose 6-phosphate => alpha-D-glucose 1-phosphate(2-) [GO_REF:0000123]
   occurs in: cytosol [GO_REF:0000123]
   part of: glycogen biosynthetic process [GO_REF:0000123]
   provides input for step 4 (UGP1 UTP:glucose-1-phosphate uridylyltransferase activity) [automatically integrated combinatorial: GO_REF:0000123]; step 3 (YHL012W UTP:glucose-1-phosphate uridylyltransferase activity) [automatically integrated combinatorial: GO_REF:0000123]
3. UTP:glucose-1-phosphate uridylyltransferase activity, enabled by YHL012W [automatically integrated combinatorial: GO_REF:0000123]
   alpha-D-glucose 1-phosphate(2-) + hydron + UTP(4-) => UDP-alpha-D-glucose(2-) + diphosphoric acid [GO_REF:0000123]
   occurs in: cytosol [GO_REF:0000123]
   part of: glycogen biosynthetic process [GO_REF:0000123]
   provides input for step 6 (GLG1 glycogenin glucosyltransferase activity) [automatically integrated combinatorial: GO_REF:0000123]; step 5 (GLG2 glycogenin glucosyltransferase activity) [automatically integrated combinatorial: GO_REF:0000123]
4. UTP:glucose-1-phosphate uridylyltransferase activity, enabled by UGP1 [automatically integrated combinatorial: GO_REF:0000123]
   hydron + UTP(4-) + alpha-D-glucose 1-phosphate(2-) => diphosphoric acid + UDP-alpha-D-glucose(2-) [GO_REF:0000123]
   occurs in: cytosol [GO_REF:0000123]
   part of: glycogen biosynthetic process [GO_REF:0000123]
   provides input for step 6 (GLG1 glycogenin glucosyltransferase activity) [automatically integrated combinatorial: GO_REF:0000123]; step 5 (GLG2 glycogenin glucosyltransferase activity) [automatically integrated combinatorial: GO_REF:0000123]
5. glycogenin glucosyltransferase activity, enabled by GLG2 [automatically integrated combinatorial: GO_REF:0000123]
   UDP-alpha-D-glucose(2-) => protein-containing complex + UDP(3-) + hydron [GO_REF:0000123]
   occurs in: cytosol [GO_REF:0000123]
   part of: glycogen biosynthetic process [GO_REF:0000123]
   provides input for step 8 (GLG1 glycogenin glucosyltransferase activity) [automatically integrated combinatorial: GO_REF:0000123]; step 7 (GLG2 glycogenin glucosyltransferase activity) [automatically integrated combinatorial: GO_REF:0000123]
6. glycogenin glucosyltransferase activity, enabled by GLG1 [automatically integrated combinatorial: GO_REF:0000123]
   UDP-alpha-D-glucose(2-) => hydron + UDP(3-) + protein-containing complex [GO_REF:0000123]
   occurs in: cytosol [GO_REF:0000123]
   part of: glycogen biosynthetic process [GO_REF:0000123]
   provides input for step 8 (GLG1 glycogenin glucosyltransferase activity) [automatically integrated combinatorial: GO_REF:0000123]; step 7 (GLG2 glycogenin glucosyltransferase activity) [automatically integrated combinatorial: GO_REF:0000123]
7. glycogenin glucosyltransferase activity, enabled by GLG2 [automatically integrated combinatorial: GO_REF:0000123]
   protein-containing complex + UDP-alpha-D-glucose(2-) => UDP(3-) + hydron [GO_REF:0000123]
   occurs in: cytosol [GO_REF:0000123]
   part of: glycogen biosynthetic process [GO_REF:0000123]
   is causally upstream of step 10 (GSY1 alpha-1,4-glucan glucosyltransferase (UDP-glucose donor) activity) [automatically integrated combinatorial: GO_REF:0000123]; step 9 (GSY2 alpha-1,4-glucan glucosyltransferase (UDP-glucose donor) activity) [automatically integrated combinatorial: GO_REF:0000123]
8. glycogenin glucosyltransferase activity, enabled by GLG1 [automatically integrated combinatorial: GO_REF:0000123]
   UDP-alpha-D-glucose(2-) + protein-containing complex => hydron + UDP(3-) [GO_REF:0000123]
   occurs in: cytosol [GO_REF:0000123]
   part of: glycogen biosynthetic process [GO_REF:0000123]
   is causally upstream of step 10 (GSY1 alpha-1,4-glucan glucosyltransferase (UDP-glucose donor) activity) [automatically integrated combinatorial: GO_REF:0000123]; step 9 (GSY2 alpha-1,4-glucan glucosyltransferase (UDP-glucose donor) activity) [automatically integrated combinatorial: GO_REF:0000123]
9. alpha-1,4-glucan glucosyltransferase (UDP-glucose donor) activity, enabled by GSY2 [automatically integrated combinatorial: GO_REF:0000123]
   chemical entity + UDP-alpha-D-glucose(2-) => chemical entity + UDP(3-) [GO_REF:0000123]
   occurs in: cytosol [GO_REF:0000123]
   part of: glycogen biosynthetic process [GO_REF:0000123]
   provides input for step 11 (GLC3 1,4-alpha-glucan branching enzyme activity) [automatically integrated combinatorial: GO_REF:0000123]
10. alpha-1,4-glucan glucosyltransferase (UDP-glucose donor) activity, enabled by GSY1 [automatically integrated combinatorial: GO_REF:0000123]
   chemical entity + UDP-alpha-D-glucose(2-) => UDP(3-) + chemical entity [GO_REF:0000123]
   occurs in: cytosol [GO_REF:0000123]
   part of: glycogen biosynthetic process [GO_REF:0000123]
   provides input for step 11 (GLC3 1,4-alpha-glucan branching enzyme activity) [automatically integrated combinatorial: GO_REF:0000123]
11. 1,4-alpha-glucan branching enzyme activity, enabled by GLC3 [automatically integrated combinatorial: GO_REF:0000123]
   unnamed entity => glycogens [GO_REF:0000123]
   occurs in: cytosol [GO_REF:0000123]
   part of: glycogen biosynthetic process [GO_REF:0000123]

Gene products: GLC3, GLG1, GLG2, GSY1, GSY2, PGM1, PGM2, UGP1, YHL012W

Model: glycogen biosynthesis